Organism: Homo sapiens
Source: scConnect, inferred from

Members (13):
ADM, CALCB, CHGB, FLRT3, GALP, GCG, GIP, KNG1, NMU, PRLH, SCT, TAC1, VIP

Category: rat